MNXR131845: cholesterol 24-hydroxylase

Reaction: dextrorphan (MNXM1371598) + NADP(+) (MNXM5) + H2O (WATER) = levomethorphan (MNXM734772) + O2 (MNXM735438) + NADPH (MNXM738702)
Not balanced or not checked.
Compounds:
- dextrorphan (MNXM1371598; chebi:29133), C17H23NO, charge 0, SMILES CN1CC[C@@]23CCCC[C@@H]2[C@@H]1CC1=CC=C(O)C=C13
- NADP(+) (MNXM5; chebi:58349), C21H25N7O17P3, charge -3, SMILES NC(=O)C1=CC=C[N+]([C@@H]2O[C@H](COP(=O)([O-])OP(=O)([O-])OC[C@H]3O[C@@H](N4C=NC5=C4N=CN=C5N)[C@H](OP(=O)([O-])[O-])[C@@H]3O)[C@@H](O)[C@H]2O)=C1
- H2O (WATER; mnx:WATER), H2O, charge 0, SMILES [H]O[H]
- levomethorphan (MNXM734772; chebi:146176), C18H25NO, charge 0, SMILES COC1=CC=C2C[C@@H]3[C@@H]4CCCC[C@]4(CCN3C)C2=C1
- O2 (MNXM735438; chebi:15379), O2, charge 0, SMILES O=O
- NADPH (MNXM738702; chebi:57783), C21H26N7O17P3, charge -4, SMILES NC(=O)C1=CN([C@@H]2O[C@H](COP(=O)([O-])OP(=O)([O-])OC[C@H]3O[C@@H](N4C=NC5=C4N=CN=C5N)[C@H](OP(=O)([O-])[O-])[C@@H]3O)[C@@H](O)[C@H]2O)C=CC1
EC numbers: 1.14.14.25 (cholesterol 24-hydroxylase)

The same reaction in each source database:
- SABIO-RK 13208: H+ + NADPH + O2 + Dextromethorphan = H2O + NADP+ + Dextrorphan
